NF-kappa-B-repressing factor
KEGG ortholog K26458
Symbol: NKRF

## Functional classification
  KEGG Orthology (KO) > Brite Hierarchies > Protein families: genetic information processing > Transcription factors
  Transcription factors > Eukaryotic type > Other transcription factors > Others

## Genes in model organisms
  Homo sapiens (human): NKRF
  Mus musculus (house mouse): Nkrf
  Drosophila melanogaster (fruit fly): CG31301
  Rattus norvegicus (rat): Nkrf
  Danio rerio (zebrafish): nkrf

## References
  Feng X et al. Identification of a negative response element in the human inducible nitric-oxide synthase (hiNOS) promoter: The role of NF-kappa B-repressing factor (NRF) in  basal repression of the hiNOS gene. Proc Natl Acad Sci U S A 99:14212-7 (2002) doi:10.1073/pnas.212306199
  Nourbakhsh M and Hauser H. Constitutive silencing of IFN-beta promoter is mediated by NRF (NF-kappaB-repressing factor), a nuclear inhibitor of NF-kappaB. EMBO J 18:6415-25 (1999) doi:10.1093/emboj/18.22.6415
